Transcription factor: MITF (melanocyte inducing transcription factor)
Organism: Homo sapiens
Source: CollecTRI
Content: signed transcription factor to target gene interactions collected from curated and text-mined resources

Activated targets (39):
- ACP5 (acid phosphatase 5, tartrate resistant): ExTRI, SIGNOR, TFactS, TRRUST; PMID 11481336, 11792706, 11818451, 11818452, 14962802, 15737031, 17105730, 1999537, 20058232
- APEX1 (apurinic/apyrimidinic endodeoxyribonuclease 1): TFactS; PMID 1999537
- BCL2 (BCL2 apoptosis regulator): DoRothEA-A, ExTRI, GEREDB, SIGNOR, TFactS; PMID 12086670, 19067971, 19192212, 1999537
- BEST1 (bestrophin 1): ExTRI, GEREDB, NTNU curated, SIGNOR, TFactS, TRRUST; PMID 14982938, 17085443, 18849347, 19067971, 1999537, 20530484
- BIRC7 (baculoviral IAP repeat containing 7): DoRothEA-A, ExTRI, HTRI, TFactS, TRRUST; PMID 18451137, 19067971, 1999537, 23480510
- CD40LG (CD40 ligand): TRRUST; PMID 11425859
- CDH1 (cadherin 1): ExTRI, NTNU curated, TFactS; PMID 11818451, 1999537
- CDK2 (cyclin dependent kinase 2): TFactS, TRRUST; PMID 15607961, 19067971, 1999537
- CLCN7 (Cl-/H+ antiporter 7): ExTRI, TFactS; PMID 17105730, 19067971, 1999537
- CTSK (cathepsin K): ExTRI, TFactS, TRRUST; PMID 11331755, 14993931, 17105730, 19067971, 19288495, 21602817
- DCSTAMP (dendrocyte expressed seven transmembrane protein): ExTRI, NTNU curated; PMID 21990371, 23980096
- DCT (dopachrome tautomerase): ExTRI, NTNU curated, SIGNOR, TFactS, TRRUST; PMID 11310793, 11543611, 12032083, 12753399, 14706856, 15250937, 15892717, 19067971, 1999537, 19995375, 22371403, 8995290
- DIAPH1 (diaphanous related formin 1): ExTRI, TFactS; PMID 17182868, 19067971, 1999537
- FOS (Fos proto-oncogene, AP-1 transcription factor subunit): ExTRI, TRRUST; PMID 14737107
- GPNMB (glycoprotein nmb): TFactS, TRRUST; PMID 18983539, 19067971, 1999537
- GPR143 (G protein-coupled receptor 143): TFactS; PMID 19067971, 1999537
- HIF1A (hypoxia inducible factor 1 subunit alpha): ExTRI, NTNU curated, TRRUST; PMID 15983061, 22012259
- HPGDS (hematopoietic prostaglandin D synthase): ExTRI, GEREDB, TFactS; PMID 15375155, 1999537
- KIT (KIT proto-oncogene, receptor tyrosine kinase): ExTRI, GEREDB, TFactS, TRRUST; PMID 11076759, 11174389, 19067971, 19937254, 1999537
- MET (MET proto-oncogene, receptor tyrosine kinase): ExTRI, GEREDB, TFactS, TRRUST; PMID 17371876, 19067971, 1999537, 20067553, 20068147
- MITF (melanocyte inducing transcription factor): ExTRI, NTNU curated; PMID 10747853, 10770922, 10973953, 11741327, 12048204, 12093801, 12235125, 16001072, 17182868, 18444964, 19659611, 21258399 and 3 more
- MLANA (melan-A): ExTRI, GEREDB, SIGNOR, TFactS, TRRUST; PMID 12819038, 14744763, 19067971, 1999537, 20099279, 20482673
- NGFR (nerve growth factor receptor): TFactS; PMID 19067971, 1999537
- OCA2 (OCA2 melanosomal transmembrane protein): ExTRI, SIGNOR, TRRUST; PMID 22234890
- OSCAR (osteoclast associated Ig-like receptor): ExTRI, TFactS; PMID 12695521, 16046394, 19067971, 1999537
- PMEL (premelanosome protein): GEREDB, GOA, SIGNOR, TFactS, TRRUST; PMID 12819038, 19067971, 1999537, 20099279, 24769727
- PPARGC1A (PPARG coactivator 1 alpha): ExTRI, TRRUST; PMID 23416000, 23477830
- PTGS2 (prostaglandin-endoperoxide synthase 2): NTNU curated; PMID 24471568
- RAB27A (RAB27A, member RAS oncogene family): ExTRI, TFactS; PMID 18281284, 19067971, 1999537
- SERPINE1 (serpin family E member 1): ExTRI, GEREDB, NTNU curated, TFactS; PMID 15961275, 19067971
- SERPINF1 (serpin family F member 1): SIGNOR, TRRUST; PMID 22115973
- SNAI2 (snail family transcriptional repressor 2): ExTRI, NTNU curated, TFactS; PMID 12444107, 1999537
- TBX2 (T-box transcription factor 2): ExTRI, NTNU curated, TFactS; PMID 10770922, 1999537
- TPSAB1 (tryptase alpha/beta 1): SIGNOR; PMID 20513998
- TPSB2 (tryptase beta 2): ExTRI, TFactS; PMID 10405322, 10467408, 11741327, 11751862, 15451032, 15464728, 19067971, 1999537, 7802662, 8839840, 9376586
- TPSG1 (tryptase gamma 1): ExTRI, GEREDB; PMID 11741327
- TRPM1 (transient receptor potential cation channel subfamily M member 1): ExTRI, SIGNOR, TFactS, TRRUST; PMID 14744763, 15507434, 15577322, 19067971, 1999537, 20482673
- TYR (tyrosinase): DoRothEA-A, ExTRI, GEREDB, GOA, NTNU curated, SIGNOR, TFactS, TRRUST; PMID 10080955, 10587587, 11532965, 12034359, 12093801, 12136092, 12204775, 12663655, 14717844, 15558216, 17083486, 17516925 and 22 more
- TYRP1 (tyrosinase related protein 1): ExTRI, SIGNOR, TFactS, TRRUST; PMID 10080955, 11237412, 11310793, 12136092, 12204775, 17457519, 19067971, 1999537, 19995375, 22371403, 8749302, 8995290

Repressed targets (10):
- BCL2A1 (BCL2 related protein A1): TRRUST; PMID 23447565
- SDC1 (syndecan 1): GEREDB; PMID 15226356
- PAX6 (paired box 6): ExTRI, GEREDB, NTNU curated; PMID 15978250, 17277739, 23610061, 9466887
- CXCL8 (C-X-C motif chemokine ligand 8): CytReg, NTNU curated; PMID 20573688, 24471568
- PAX4 (paired box 4): ExTRI, NTNU curated; PMID 23610061
- CDKN1B (cyclin dependent kinase inhibitor 1B): ExTRI, GEREDB; PMID 17182868, 19100253
- CDKN2A (cyclin dependent kinase inhibitor 2A): ExTRI, TFactS; PMID 15623583, 19067971, 1999537
- SMAD3 (SMAD family member 3): GEREDB; PMID 14527958
- MKI67 (marker of proliferation Ki-67): GEREDB; PMID 17266927
- NDST2 (N-deacetylase and N-sulfotransferase 2): GEREDB; PMID 11342428

Targets with no sign in the literature, counted as activated by default (63):
- TG (thyroglobulin): ExTRI; PMID 23935512
- XRCC1 (X-ray repair cross complementing 1): ExTRI; PMID 12837690
- MYL1 (myosin light chain 1): GEREDB; PMID 17438132
- BRAF (B-Raf proto-oncogene, serine/threonine kinase): ExTRI; PMID 16001072, 23831555
- TNFRSF1B (TNF receptor superfamily member 1B): ExTRI; PMID 9326226
- TPSD1 (tryptase delta 1): ExTRI; PMID 11157480, 11741327, 18284417, 20513998
- TNFSF11 (TNF superfamily member 11): ExTRI; PMID 17105730, 19321441, 20357005, 23379601, 24257758
- MYL4 (myosin light chain 4): ExTRI, NTNU curated; PMID 17438132
- CDK6 (cyclin dependent kinase 6): ExTRI; PMID 20682794
- AKT1 (AKT serine/threonine kinase 1): ExTRI; PMID 17164294
- TKT (transketolase): ExTRI; PMID 20058232
- SLC45A2 (solute carrier family 45 member 2): GEREDB; PMID 16963427
- CSF1 (colony stimulating factor 1): ExTRI; PMID 24257758
- PER1 (period circadian regulator 1): ExTRI; PMID 17327493
- CMA1 (chymase 1): ExTRI, GEREDB, TFactS; PMID 18284417, 1999537, 9376586
- SBNO2 (strawberry notch homolog 2): ExTRI; PMID 23980096
- BAD (BCL2 associated agonist of cell death): GEREDB; PMID 19192212
- MAPK1 (mitogen-activated protein kinase 1): ExTRI; PMID 18628967
- NOX4 (NADPH oxidase 4): ExTRI; PMID 22401855
- MC1R (melanocortin 1 receptor): ExTRI, GEREDB, TRRUST; PMID 10623832, 12204775
- PTGDS (prostaglandin D2 synthase): GEREDB; PMID 16337607
- PIK3R1 (phosphoinositide-3-kinase regulatory subunit 1): ExTRI; PMID 21791602
- GSK3B (glycogen synthase kinase 3 beta): ExTRI; PMID 12093801
- INHBA (inhibin subunit beta A): ExTRI; PMID 15961275
- SPP1 (secreted phosphoprotein 1): ExTRI; PMID 23349796
- HINT1 (histidine triad nucleotide binding protein 1): ExTRI; PMID 18644867, 22647378
- PAEP (progestagen associated endometrial protein): ExTRI; PMID 21960753
- PRKACA (protein kinase cAMP-activated catalytic subunit alpha): ExTRI; PMID 24333333
- ITGA4 (integrin subunit alpha 4): TFactS; PMID 1999537
- CADM1 (cell adhesion molecule 1): GEREDB, TFactS; PMID 12456501, 1999537
- CD40 (CD40 molecule): ExTRI; PMID 10750559, 11425859, 11481336, 11818452, 14962802, 17105730
- KRAS (KRas proto-oncogene, GTPase): ExTRI; PMID 20067556
- HERC2 (HECT and RLD domain containing E3 ubiquitin protein ligase 2): TRRUST; PMID 22234890
- CDKN1A (cyclin dependent kinase inhibitor 1A): ExTRI, GEREDB, GOA, NTNU curated, TFactS; PMID 15716956, 19067971, 1999537, 20067556
- GZMB (granzyme B): ExTRI, TFactS; PMID 1999537, 9558376
- INS (insulin): ExTRI; PMID 23610061
- HGF (hepatocyte growth factor): ExTRI; PMID 16455654
- EDNRB (endothelin receptor type B): GEREDB; PMID 18039926
- SPIB (Spi-B transcription factor): ExTRI; PMID 19553523
- IFNG (interferon gamma): ExTRI; PMID 24267286
- ATP6V0D2 (ATPase H+ transporting V0 subunit d2): ExTRI; PMID 23379601
- SLC2A2 (solute carrier family 2 member 2): ExTRI; PMID 23610061
- IGF1 (insulin like growth factor 1): ExTRI; PMID 23349796
- PRF1 (perforin 1): ExTRI; PMID 11264174
- HOXA1 (homeobox A1): ExTRI; PMID 23435427
- PIAS3 (protein inhibitor of activated STAT 3): ExTRI; PMID 16368885, 19201870, 21519923
- HP (haptoglobin): ExTRI; PMID 8749302
- NPPB (natriuretic peptide B): ExTRI; PMID 16998588
- GAGE7 (G antigen 7): ExTRI; PMID 20058232
- DICER1 (dicer 1, ribonuclease III): ExTRI; PMID 20550935
- ATP6V1B2 (ATPase H+ transporting V1 subunit B2): ExTRI; PMID 19321441, 23379601
- DIO2 (iodothyronine deiodinase 2): ExTRI; PMID 19321441, 23379601
- KCNMA1 (potassium calcium-activated channel subfamily M alpha 1): ExTRI, TRRUST; PMID 21072171
- VEGFA (vascular endothelial growth factor A): ExTRI, NTNU curated; PMID 22419845
- SMARCA4 (SWI/SNF related BAF chromatin remodeling complex subunit ATPase 4): ExTRI; PMID 19288495
- HOXB4 (homeobox B4): DoRothEA-A, HTRI, TRRUST; PMID 11085749
- TNFRSF11A (TNF receptor superfamily member 11a): ExTRI, GEREDB; PMID 17164294, 18759249
- PRKCB (protein kinase C beta): TRRUST; PMID 16411896
- PAX3 (paired box 3): ExTRI; PMID 22290434
- OSTM1 (osteoclastogenesis associated transmembrane protein 1): ExTRI; PMID 17105730
- LYN (LYN proto-oncogene, Src family tyrosine kinase): ExTRI; PMID 21791602
- TPH1 (tryptophan hydroxylase 1): ExTRI, TFactS; PMID 12220516, 1999537, 9558376
- GNG2 (G protein subunit gamma 2): ExTRI; PMID 8749302
